Coagulation pathway

Organism: Homo sapiens
Source: Reactome R-HSA-9769740; GO: blood coagulation (GO:0007596)

Part of: Hemostasis
Child pathways:
- Fibrin formation
- Amplification and propagation of coagulation cascade
- Initiation of coagulation cascade
- Regulation of clotting cascade

This Reactome module describes the cell-based model of the coagulation pathway (reviewed by Hoffman M & Monroe DM 2001; Hoffman M 2003; Smith SA 2009; O'Donnell JS et al., 2019). This model describes the intricate interactions between various coagulation factors that, under normal physiologic conditions, occur on membrane surfaces of activated cells at the site of vessel injury. The cell-based model consists of several overlapping stages (reviewed by Hoffman M & Monroe DM 2001; Hoffman M 2003; Roberts HR et al., 2006; Smith SA 2009; O'Donnell JS et al., 2019):
Initiation phase, which proceeds through the formation of the activated tissue factor (TF) : factor VIIa (FVIIa) complex and TF:FVIIa-mediated generation of a small amount of thrombin (FII) on the membrane surfaces of TF-bearing cells (e.g., fibroblasts, pericytes) (reviewed by Grover SP & Mackman N 2018).
Amplification phase, which is mediated by the small amount of thrombin produced in the TF-mediated initiation phase (reviewed by O'Donnell JS et al., 2019). On the platelet surface, thrombin activates factor XI (FXI), factor VIII (FVIII) and factor V (FV). The activated FXI (FXIa) converts factor IX (FIX) to FIXa, which binds the co-factor FVIIIa. The FIXa:FVIIIa complex (the tenase complex) generates activated factor X (FXa) (activated FX) which in turn binds FVa to form the FXa:FVa (prothrombinase) complex. The FXa:FVa complex converts prothrombin (FII) to thrombin (FIIa), which activates more FXI, FVIII and FV creating a positive feedback cycle. Additionally, interactions of FIIa with platelet surface receptors such as surface protease-activated receptors (PARs) contribute to the platelet's activation and degranulation, and the recruitment of additional platelets to the site of injury, where activated platelets aggregate to form the platelet plug (Swieringa F et al., 2018; Sang Y et al., 2021). Activated procoagulant platelets also release clotting factors and expose phosphatidylserine (PS) on their cell membranes providing a surface for the assembly of the tenase and prothrombinase complexes (Swieringa F et al., 2018; Sang Y et al., 2021).
Propagation phase, which occurs on the activated platelet surface, generates large amounts of thrombin via FXa:FVa-catalyzed cleavage of prothrombin.
In the final phase of clotting, thrombin produced through amplification and propagation stages converts soluble fibrinogen into fibrin, which polymerizes to form insoluble fibrin fibers that are crosslinked by thrombin-activated factor XIII (FXIIIa) to stabilize the platelet plug.
Each of these coagulation stages is tightly controlled by endogenous regulators to prevent excessive clotting that may lead to a pathologic thrombus formation (reviewed by Dahlbäck B 2023). In this module we describe several natural anticoagulants including tissue factor pathway inhibitor (TFPI), protein C, protein S, thrombomodulin (TM) and antithrombin III. TFPI can form a quaternary complex with FXa, FVIIa and TF, effectively inactivating these clotting factors to restrict coagulation (Mast AE 2015; Mehic D et al., 2021). Protein C is activated by the thrombin:thrombomodulin complex on intact endothelial cells and along with cofactor protein S, inhibits coagulation process by deactivating FVa and FVIIIa (reviewed by Ikezoe T 2015; Alshehri FS et al., 2024). Heparan sulfate-bound antithrombin III (SERPINC1) forms a complex with thrombin and other clotting factors such as FXa and FXIa to prevent clot formation (Zhang W et al., 2005; reviewed by Rezaie AR et al., 2020).
References, PMID: 34110661, 32780936, 30046749, 19691581, 38602463, 25705426, 26603155, 16673264, 29437578, 11434702, 30919939, 32682574, 15905187, 36746318, 14697207

Genes (sub-pathways included) (65): 11182, 13403, 6458, 6469, 6470, 7576, 9744, ADAMTS13, AGRN, ANO5, ANO6, APP, CD177, F10, F11, F12, F13A1, F13B, F2, F2R, F3, F5, F7, F8, F9, FGA, FGB, FGG, GP1BA, GP1BB, GP5, GP9, GPC1, GPC2, GPC3, GPC4, GPC5, GPC6, HSPG2, ITGA2B, ITGB3, KLKB1, KNG1, PF4, PF4V1, PROC, PROCR, PROS1, PROZ, PRTN3, SDC1, SDC2, SDC3, SDC4, SERPINA10, SERPINA5, SERPINC1, SERPIND1, SERPINE1, SERPINE2, SERPING1, SMPD1, TFPI, THBD, VWF